MNXR171896: reaction in the MetaNetX namespace

Reaction: GDP (MNXM1103285) + an alpha-Neu5Ac-(2->3)-beta-D-Gal-(1->3)-[alpha-L-Fuc-(1->4)]-beta-D-GlcNAc derivative (MNXM743665) = GDP-beta-L-fucose (MNXM1364176) + an N-acetyl-alpha-neuraminyl-(2->3)-beta-D-galactosyl-(1->3)-N-acetyl-beta-D-glucosaminyl-R (MNXM164543)
Not balanced or not checked.
Compounds:
- GDP (MNXM1103285; chebi:58189), C10H12N5O11P2, charge -3, SMILES NC1=NC2=C(N=CN2[C@@H]2O[C@H](COP(=O)([O-])OP(=O)([O-])[O-])[C@@H](O)[C@H]2O)C(=O)N1
- an alpha-Neu5Ac-(2->3)-beta-D-Gal-(1->3)-[alpha-L-Fuc-(1->4)]-beta-D-GlcNAc derivative (MNXM743665; chebi:146022), C31H50N2O23*, charge -1, SMILES [*]O[C@@H]1O[C@H](CO)[C@@H](O[C@@H]2O[C@@H](C)[C@@H](O)[C@@H](O)[C@@H]2O)[C@H](O[C@@H]2O[C@H](CO)[C@H](O)[C@H](O[C@]3(C(=O)[O-])C[C@H](O)[C@@H](NC(C)=O)[C@H]([C@H](O)[C@H](O)CO)O3)[C@H]2O)[C@H]1NC(C)=O
- GDP-beta-L-fucose (MNXM1364176; chebi:57273), C16H23N5O15P2, charge -2, SMILES C[C@@H]1O[C@H](OP(=O)([O-])OP(=O)([O-])OC[C@H]2O[C@@H](N3C=NC4=C3N=C(N)NC4=O)[C@H](O)[C@@H]2O)[C@@H](O)[C@H](O)[C@@H]1O
- an N-acetyl-alpha-neuraminyl-(2->3)-beta-D-galactosyl-(1->3)-N-acetyl-beta-D-glucosaminyl-R (MNXM164543; metacycM:aNeuAc-23-bGal-13-bGlcNAC-R), C25H40N2O19*, charge -1, SMILES [*]O[C@@H]1O[C@H](CO)[C@@H](O)[C@H](O[C@@H]2O[C@H](CO)[C@H](O)[C@H](O[C@]3(C(=O)[O-])C[C@H](O)[C@@H](NC(C)=O)[C@H]([C@H](O)[C@H](O)CO)O3)[C@H]2O)[C@H]1NC(C)=O

The same reaction in each source database:
- Rhea 62904: an alpha-Neu5Ac-(2->3)-beta-D-Gal-(1->3)-D-GlcNAc derivative + GDP-beta-L-fucose = an alpha-Neu5Ac-(2->3)-beta-D-Gal-(1->3)-[alpha-L-Fuc-(1->4)]-beta-D-GlcNAc derivative + GDP + H(+)
